# MOB1/phocein
Organism: Homo sapiens
Source: UniProt family, family

Members (7):
1. MOB1A, MOB1B, MOB2, MOB3A, MOB3B, MOB3C, MOB4